EC 2.4.1.21: starch synthase (glycosyl-transferring) (BRENDA) (part 3 of 4)

Protein in Solanum tuberosum: potato [Baba 1990]; studied in [Preusser 1988, Preusser 1981, Judewicz 1972, Edwards 1999, Van de Wal 2001, Mukerjea 2010, Mukerjea 2012, Yoo 2015]; starch synthase III [Marshall 1996]; granule-bound starch synthase I [Denyer 1999b]
Natural substrates and products in Solanum tuberosum: ADP-alpha-D-glucose + [(1->4)-alpha-D-glucosyl]n -> ADP + [(1->4)-alpha-D-glucosyl]n+1 [Yoo 2015]
Substrates and products in Solanum tuberosum: ADP-glucose + alpha-1,4-polyglucan -> ADP + alpha-1,4-polyglucan (citrate independent enzyme requires a glucan primer e.g. rabbit liver glycogen) [Baba 1990]; ADP-glucose + alpha-1,4-polyglucan -> ADP + alpha-1,4-polyglucan (glucosyl acceptor: amylose) [Baba 1990]; ADP-glucose + alpha-1,4-polyglucan -> ADP + alpha-1,4-polyglucan (glucosyl acceptor: amylopectin) [Baba 1990]; ADP-glucose + alpha-1,4-polyglucan -> ADP + alpha-1,4-polyglucan [Preusser 1981]; ADP-glucose + maltotriose -> ADP + maltotetraose (product: granule-bound starch synthase I synthesizes maltotetraose and several higher maltose-oligosaccharides) [Edwards 1999]; ADP-glucose + maltotriose -> ADP + maltotetraose (product: starch synthase II adds only 1 glucose unit to the primer) [Edwards 1999]; ADP-glucose + maltotriose -> ADP + maltotetraose (6.4fold activation of maltotriose elongation by granule-bound starch synthase I by amylopectin promoting a processive mode of maltotriose elongation) [Denyer 1999b]; ADP-alpha-D-glucose -> ADP + [(1-4)-alpha-D-glucosyl]n [Mukerjea 2012]; potato starch-synthase synthesizes alpha-(1-4)-linked amylose chains de novo without the need of a primer. D-Glucopyranosyl and D-glucanyl starch chains are covalently attached to the active-site of starch synthase during catalysis. D-Glucose is added to the reducing-end of the growing chain processively, suggesting a two catalytic-site insertion mechanism [Mukerjea 2012]
Metals and ions in Solanum tuberosum: Cs+ (below 20 mM, slight activation, concentrations higher than 20 mM abolish activation by K+ and Rb+) [Preusser 1981]; K+ (50-100 mM, marked activation) [Preusser 1981]; Li+ (below 20 mM, slight activation, concentrations higher than 20 mM abolish activation by K+ and Rb+) [Preusser 1981]; Na+ (below 20 mM, slight activation, concentrations higher than 20 mM abolish activation by K+ and Rb+) [Preusser 1981]; NH4+ (below 20 mM, slight activation, concentrations higher than 20 mM abolish activation by K+ and Rb+) [Preusser 1981]; Rb+ (50-100 mM, marked activation) [Preusser 1981]
Activators (+) in Solanum tuberosum: Isopropanol (above 70%, activation) [Judewicz 1972]; n-Propanol (85%, activation) [Judewicz 1972]; amylopectin (50 mg/ml, 6fold activation of granule-bound starch synthase I) [Edwards 1999]; citrate (500 mM, 9.3fold activation of granule-bound starch synthase I, 1.8 fold activation of starch synthase II) [Edwards 1999]
Inhibitors (-) in Solanum tuberosum: Calcium calmodulin (granule-bound starch synthase, inhibition is prevented by chlorpromazine) [Preusser 1988]; Cs+ (above 20 mM) [Preusser 1981]; Li+ (above 20 mM) [Preusser 1981]; Na+ (above 20 mM) [Preusser 1981]; NH4+ (above 20 mM) [Preusser 1981]; ethanol [Judewicz 1972]; methanol [Judewicz 1972]
KM in Solanum tuberosum: 0.81 mM for ADPglucose [Baba 1990]; 2.5 mM for ADPglucose (assay in water or 85% isopropanol) [Judewicz 1972]; granule-bound starch synthase I, amylpectin: 10 mg/ml, starch synthase II, amylopectin: 0.79 mg/ml [Edwards 1999]; 0.07 mM for ADPglucose (starch synthase II, 5 mg/ml amylopectin) [Edwards 1999]; 1.3 mM for ADPglucose (granule bound starch synthase I, 5 mg/ml amylopectin) [Edwards 1999]; 15.3 mM for maltotriose (recombinant granule-bound starch synthase I) [Denyer 1999b]
Specific activity in Solanum tuberosum: 0.026 µmol/min/mg (in the presence of 0.5 mg glycogen primer and 500 mM sodium citrate) [Baba 1990]
Localisation in Solanum tuberosum: soluble [Baba 1990]; starch grain [Preusser 1988, Preusser 1981]
Source tissue in Solanum tuberosum: tuber [Baba 1990, Preusser 1988, Preusser 1981, Judewicz 1972, Mukerjea 2010]; leaf [Preusser 1981]
Subunits in Solanum tuberosum: possibly a monomer of 70000 Da or a dimer of 2 * 38000 Da [Baba 1990]; x * 139000, deduced from nucleotide sequence [Marshall 1996]
Molecular weight in Solanum tuberosum: 38000 Da (possibly a monomer of 70000 Da or a dimer of 2 * 38000 Da) [Baba 1990]; 70000 Da (gel filtration) [Baba 1990]; 139000 Da (x * 139000, deduced from nucleotide sequence) [Marshall 1996]
pH optimum in Solanum tuberosum: 8-9 [Baba 1990]
Thermal stability in Solanum tuberosum: 25 °C (granule-bound starch synthase I, loss of 35% activity after 1 h) [Edwards 1999]; 35 °C (starch synthase II, loss of 6% activity after 1 h) [Edwards 1999]; 40 °C (granule-bound starch synthase I, complete inactivation after 1 h, starch synthase II, loss of 52% activity after 1 h) [Edwards 1999]
Storage in Solanum tuberosum: -20°C, at least 4 months, no loss of activity [Baba 1990]; 4°C, at least 2 weeks, no loss of activity [Baba 1990]; addition of 0.04% (w/v) polyvinyl alcohol 50 K and 1 mM dithiothreitol to the glycine buffer, pH 8.4, leads to long-term stability and [Mukerjea 2010]; higher yields of both starch synthase and starch branching enzyme, due to activation of inactive enzymes [Mukerjea 2010]
Organic solvents in Solanum tuberosum: more than 70% isopropanol activates, 85% n-propanol activates [Judewicz 1972]
Cloning in Solanum tuberosum: cloning of starch synthase III cDNA [Marshall 1996]; expression of granule-bound starch synthase I and soluble starch synthase II in Escherichia coli [Edwards 1999]; expression of granule-bound starch synthase in Escherichia coli [Denyer 1999b]; expressed in Synechocystis sp. PCC6803 mutants deficient in either glycogen synthase I or II [Yoo 2015]
Purification in Solanum tuberosum: ammonium sulfate, maltotriose-Sepharose, DEAE-Toyopearl, Sepharose Cl-6B [Baba 1990]; starch synthase III, ammonium sulfate, DEAE-Sepharose, Blue Sepharose, Mono Q, cyclohexaamylose [Marshall 1996]; large scale purification from white potato tuber [Mukerjea 2010]
Names used in Solanum tuberosum: SSIII [Yoo 2015]; starch synthase III [Yoo 2015]
Organism in Solanum tuberosum: at least 8 alleles of granule-bound starch synthase I [Van de Wal 2001]

Protein in Escherichia coli: studied in [Holmes 1979, Fox 1976, Fox 1973, Imparl-Radosevich 1998]; glgA (P0A6U8) [Sheng 2009a, Sheng 2009b]
Substrates and products in Escherichia coli: ADP-glucose + alpha-1,4-polyglucan -> ADP + alpha-1,4-polyglucan (less than 5% activity with UDPglucose and GDPglucose instead of ADPglucose, primed and unprimed reaction) [Holmes 1979]; ADP-glucose + alpha-1,4-polyglucan -> ADP + alpha-1,4-polyglucan (glucosyl acceptor: amylopectin) [Holmes 1979]; UDP-glucose + (1,4-alpha-D-glucosyl)n -> UDP + (1,4-alpha-D-glucosyl)n+1 [Holmes 1979]; ADP-glucose + alpha-1,4-polyglucan <=> ADP + alpha-1,4-polyglucan (citrate independent enzyme requires a glucan primer e.g. rabbit liver glycogen) [Fox 1976]; ADP-glucose + alpha-1,4-polyglucan <=> ADP + alpha-1,4-polyglucan (glucosyl acceptors: maltose, maltotriose, maltotetraose and maltoheptaose) [Fox 1976]; ADP-glucose + alpha-1,4-polyglucan <=> ADP + alpha-1,4-polyglucan (glucosyl acceptor: amylose) [Fox 1976]; ADP-glucose + alpha-1,4-polyglucan -> ADP + alpha-1,4-polyglucan (specific for ADPglucose) [Fox 1973]
Activators (+) in Escherichia coli: citrate [Holmes 1979, Fox 1973]; 1,4-alpha-Glucan branching enzyme (EC 2.4.1.18, stimulation of unprimed reaction) [Fox 1973]; ammonium sulfate [Fox 1973]; beta-Lactoglobulin (activation of unprimed reaction) [Fox 1973]; Bovine plasma albumin (activation of unprimed reaction) [Fox 1973]; hemoglobin (activation of unprimed reaction) [Fox 1973]; myoglobin (activation of unprimed reaction) [Fox 1973]; NaF (500 mM, strong activation of unprimed reaction) [Fox 1973]; ovomucoid (activation of unprimed reaction) [Fox 1973]; potassium acetate (500 mM, strong activation of unprimed reaction) [Fox 1973]; Sodium acetate (500 mM, strong activation of unprimed reaction) [Fox 1973]
Inhibitors (-) in Escherichia coli: D-glucono-1,5-lactone (inhibition of glycogen synthase I and II) [Fox 1976]
Ki in Escherichia coli: 0.38 mM for D-glucono-1,5-lactone [Fox 1976]
KM in Escherichia coli: 0.035 mM for ADPglucose [Holmes 1979]; 2.7 mM for UDPglucose [Holmes 1979]; E. coli B glycogen: 0.274 mg/ml, rabbit liver glycogen: 0.298 mg/ml, soluble potato amylose: 0.833 mg/ml [Fox 1976]; 0.035 mM for ADPglucose (glycogen synthases I and II) [Fox 1976]
Specific activity in Escherichia coli: 494 µmol/min/mg (glycogen synthase I) [Fox 1976]; 505 µmol/min/mg (glcogen synthase II) [Fox 1976]
Variants in Escherichia coli: E377A inactive, crystallization data [Sheng 2009a]; C7S/C409S (exhibits comparable specific activity and apparent affinity for ADP-Glc to wild-type. Use as alternative in crystallization trials to avoid aggregation) [Sheng 2009b]; E377A (crystallization data, in the mutant E377A-ADP-4-(2-hydroxyethyl)piperazine-1-(2-hydroxypropane)sulfonic acid complex the glucose moiety is either absent or disordered in the active site) [Sheng 2009b]
Subunits in Escherichia coli: dimer (2 * 49000, SDS-PAGE) [Fox 1976]
Molecular weight in Escherichia coli: 49000 Da (2 * 49000, SDS-PAGE) [Fox 1976]; 92700 Da (sucrose density gradient centrifugation) [Fox 1976]
pH optimum in Escherichia coli: 7-9.5 [Fox 1976]
Storage in Escherichia coli: -85°C, at least 1 year [Fox 1976]
Crystal structure in Escherichia coli: cocrystallization of the inactive glycogen synthase mutant E377A with substrate ADPGlc and cocrystallization of wild-type glycogen synthase with substrate ADPGlc and the glucan acceptor mimic 4-(2-hydroxyethyl)piperazine-1-(2-hydroxypropane)sulfonic acid, i.e. HEPPSO produces a closed form of glycogen synthase and suggests that domain-domain closure accompanies glycogen synthesis. Four bound oligosaccharides are observed, G6a in the interdomain cleft and G6b, G6c, and G6d on the N-terminal domain surface. Extending from the center of the enzyme to the interdomain cleft opening, G6a mostly interacts with the highly conserved N-terminal domain residues lining the cleft of glycogen synthase. The surface-bound oligosaccharides G6c and G6d have less interaction with enzyme and exhibit a more curled, helixlike structural arrangement [Sheng 2009a]; structure of the wild-type enzyme bound to ADP and glucose reveals a 15.2° overall domain-domain closure. The main chain carbonyl group of His-161, Arg-300, and Lys-305 are suggested to act as critical catalytic residues in the transglycosylation. Glu-377 is found on the-face of the glucose and plays an electrostatic role in the active site and as a glucose ring locator. In the mutant E377A-ADP-4-(2-hydroxyethyl)piperazine-1-(2-hydroxypropane)sulfonic acid complex the glucose moiety is either absent or disordered in the active site [Sheng 2009b]
Cloning in Escherichia coli: expression in Escherichia coli [Sheng 2009b]
Purification in Escherichia coli: 2 isozymes, DEAE-cellulose, 4-aminobutyl-Sepharose, Bio-Gel P200 [Fox 1976]
Names used in Escherichia coli: glycogen synthase [Sheng 2009b]

Protein in Zea mays subsp. mays: sweet corn [Schiefer 1978]; studied in [Judewicz 1972, Frydman 1965]
Substrates and products in Zea mays subsp. mays: ADP-glucose + alpha-1,4-polyglucan -> ADP + alpha-1,4-polyglucan [Schiefer 1978]; ADP-alpha-D-glucose + maltotriose -> ADP + maltotetraose [Frydman 1965]; ADP-alpha-D-glucose + phytoglycogen -> ADP + ? [Frydman 1965]; ADP-glucose + alpha-1,4-polyglucan -> ADP + alpha-1,4-polyglucan (glucosyl acceptor: starch) [Frydman 1965]; ADP-glucose + alpha-1,4-polyglucan -> ADP + alpha-1,4-polyglucan (glucosyl acceptors: phytoglycogen, maltotriose, maltotetraose or maltopentaose) [Frydman 1965]; ADP-glucose + alpha-1,4-polyglucan -> ADP + alpha-1,4-polyglucan (glucosyl acceptor: amylopectin) [Frydman 1965]; ADP-glucose + amylopectin -> ADP + ? [Frydman 1965]; dADPglucose + alpha-1,4-polyglucan -> dADP + alpha-1,4-polyglucan (8% of activity with ADPglucose) [Frydman 1965]
Inhibitors (-) in Zea mays subsp. mays: adenosine (0.7 mM, 30% inhibition) [Frydman 1965]; ADP (0.7 mM, 30% inhibition) [Frydman 1965]; Ammonium molybdate (7 mM, complete inhibition) [Frydman 1965]; AMP (0.7 mM, 30% inhibition) [Frydman 1965]; ATP [Frydman 1965]; CaCl2 (0.8 mM, 35% inhibition) [Frydman 1965]; CoCl2 (4 mM, 70% inhibition) [Frydman 1965]; dADPglucose (1 mM, 30% inhibition) [Frydman 1965]; HgCl2 (0.3 mM, complete inhibition) [Frydman 1965]; hydroquinone (5 mM, complete inhibition) [Frydman 1965]; MgCl2 [Frydman 1965]; MnCl2 (7 mM, 30% inhibition) [Frydman 1965]; p-chloromercuribenzoate (7 mM, complete inhibition) [Frydman 1965]; ZnSO4 (7 mM, complete inhibition) [Frydman 1965]
KM in Zea mays subsp. mays: 0.75 mM for amylopectin [Frydman 1965]; 1.1 mM for phytoglycogen [Frydman 1965]; 16.6 mM for maltotriose [Frydman 1965]
Specific activity in Zea mays subsp. mays: 65.47 µmol/min/mg [Frydman 1965]
Localisation in Zea mays subsp. mays: soluble [Frydman 1965]
Source tissue in Zea mays subsp. mays: seed [Frydman 1965]
pH optimum in Zea mays subsp. mays: 8.3 [Frydman 1965]
pH range in Zea mays subsp. mays: 6.5-9.7 (less than half-maximal activity above and below) [Frydman 1965]
Temperature optimum in Zea mays subsp. mays: 24-30 °C (65% activity at 37°C) [Frydman 1965]
Thermal stability in Zea mays subsp. mays: 40 °C (10 min, 78% loss of activity) [Frydman 1965]; 50 °C (1 min, 75% loss of activity) [Frydman 1965]; 62 °C (inactivation at) [Frydman 1965]
Storage in Zea mays subsp. mays: -10°C, fraction V, unstable [Frydman 1965]; -15°C, fraction IV, 6 months [Frydman 1965]
Purification in Zea mays subsp. mays: ammonium sulfate, DEAE-cellulose [Frydman 1965]

Protein in Spinacia oleracea: spinach [Hawker 1974a]; studied in [Fox 1973]; isoenzymes I-IV [Ozbun 1972]
Substrates and products in Spinacia oleracea: ADP-glucose + alpha-1,4-polyglucan -> ADP + alpha-1,4-polyglucan [Hawker 1974a, Fox 1973]; ADP-glucose + alpha-1,4-polyglucan -> ADP + alpha-1,4-polyglucan (citrate independent enzyme requires a glucan primer e.g. rabbit liver glycogen) [Ozbun 1972]; ADP-glucose + alpha-1,4-polyglucan -> ADP + alpha-1,4-polyglucan (glucosyl acceptor: oyster glycogen) [Ozbun 1972]; ADP-glucose + alpha-1,4-polyglucan -> ADP + alpha-1,4-polyglucan (glucosyl acceptors: amylopectin beta-limit dextrin, glycogen E. coli beta-limit dextrin, maltose and maltotriose) [Ozbun 1972]; ADP-glucose + alpha-1,4-polyglucan -> ADP + alpha-1,4-polyglucan (4 isoenzymes, isoenzyme III shows unprimed activity, no activity with UDPglucose and glucose 1-phosphate) [Ozbun 1972]; ADP-glucose + alpha-1,4-polyglucan -> ADP + alpha-1,4-polyglucan (glucosyl acceptor: amylose) [Ozbun 1972]; ADP-glucose + alpha-1,4-polyglucan -> ADP + alpha-1,4-polyglucan (glucosyl acceptor: amylopectin) [Ozbun 1972]
Activators (+) in Spinacia oleracea: citrate [Hawker 1974a]; ammonium sulfate (strong activation of unprimed synthesis) [Fox 1973]; citrate (500 mM, strong activation of unprimed reaction) [Fox 1973]; NaF (500 mM, strong activation of unprimed reaction) [Fox 1973]; potassium acetate (500 mM, strong activation of unprimed reaction) [Fox 1973]; Sodium acetate (500 mM, strong activation of unprimed reaction) [Fox 1973]
KM in Spinacia oleracea: influence of citrate on values for primed and unprimed reaction [Hawker 1974a]; 0.077 mM for ADPglucose [Hawker 1974a]; amylose: 0.02-0.06 mg/ml, isoenzymes I, II and IV, amylopectin: 0.03-0.05 mg/ml, isoenzymes I, II and IV, rabbit liver glycogen: 0.8-1.02 mg/ml, isoenzymes I, II and IV, oyster glycogen: 1.18-6.66 mg/ml, isoenzymes I-IV, amylopectin beta-limit dextrin: 0.02-0.22 mg/ml, isoenzymes I-IV, glycogen E. coli beta-limit dextrin: 1.0-2.0 mg/ml, isoenzymes I-IV [Ozbun 1972]; 0.15 mM for ADPglucose (isoenzyme III) [Ozbun 1972]; 0.2 mM for ADPglucose (isoenzyme I) [Ozbun 1972]; 0.25 mM for ADPglucose (isoenzyme IV) [Ozbun 1972]; 0.29 mM for ADPglucose (isoenzyme II) [Ozbun 1972]
Specific activity in Spinacia oleracea: 0.93 µmol/min/mg (unprimed reaction) [Hawker 1974a]; 3 µmol/min/mg (primed reaction) [Hawker 1974a]; 0.032 µmol/min/mg (primed reaction, isoenzyme I) [Ozbun 1972]; 0.106 µmol/min/mg (primed reaction, isoenzyme IV) [Ozbun 1972]; 0.118 µmol/min/mg (primed reaction, isoenzyme III) [Ozbun 1972]; 0.28 µmol/min/mg (unprimed reaction, isoenzyme III) [Ozbun 1972]; 0.338 µmol/min/mg (primed reaction, isoenzyme II) [Ozbun 1972]
Localisation in Spinacia oleracea: soluble [Hawker 1974a, Ozbun 1972]
Source tissue in Spinacia oleracea: leaf [Hawker 1974a, Ozbun 1972]
pH optimum in Spinacia oleracea: 7.5-8.5 (isoenzymes I-IV) [Ozbun 1972]
Temperature optimum in Spinacia oleracea: 30 °C (4 isozymes, primed reaction) [Ozbun 1972]; 37 °C (unprimed synthase activity of isoenzyme III) [Ozbun 1972]
Temperature range in Spinacia oleracea: 22-44 °C [Ozbun 1972]
Purification in Spinacia oleracea: ammonium sulfate, DEAE-cellulose, ADP-hexanoamine-Sepharose 4B [Hawker 1974a]; 4 isoenzymes, ammonium sulfate, DEAE-cellulose [Ozbun 1972]

Protein in Pisum sativum: pea [Denyer 1992, Matters 1982]; starch synthase II [Edwards 1996, Denyer 1999b, Damager 2001]; studied in [Denyer 1999a]; low-amylose (lam) mutant line (SIM 503) [Damager 2003]
Natural substrates and products in Pisum sativum: ADP-glucose + alpha-1,4-polyglucan -> ADP + alpha-1,4-polyglucan (granule-bound starch synthase I synthesizes the amylose component of starch) [Denyer 1999a]
Substrates and products in Pisum sativum: ADP-glucose + alpha-1,4-polyglucan -> ADP + alpha-1,4-polyglucan (no activity with UDPglucose) [Denyer 1992]; ADP-glucose + maltopentaose -> ADP + maltohexaose (product: granule-bound starch synthase I, smaller amounts of longer malto-oligosaccharides are also produced suggesting that starch synthase I adds 1 or more glucose units to the primer) [Denyer 1999a]; ADP-glucose + maltotriose -> ADP + maltotetraose (product: starch synthase II adds only 1 glucose unit to the primer) [Denyer 1999a]; ADP-glucose + maltotriose -> ADP + maltotetraose [Denyer 1999b]; ADP-glucose + 6'''-alpha-maltotriosyl-maltohexaose -> ADP + 6''''-alpha-maltotetrasyl-maltohexaose (product: starch synthase II elongates only the maltotriose chain) [Damager 2001]; methyl-6'-alpha-maltosyl-alpha-maltotrioside + ADP-glucose -> ? (SSII catalyses an equimolar and non-processive elongation reaction of this substrate. Both of the non-reducing ends of methyl 6'-alpha-maltosyl-6'-maltotrioside are extended equally resulting in two hexasaccharide products in nearly equal amounts) [Damager 2003]
KM in Pisum sativum: amylopectin: 0.19-0.79 mg/ml, value depends on isozyme and presence of citrate [Denyer 1992]; 0.29 mM for ADPglucose (synthase I, absence of citrate) [Denyer 1992]; 0.48 mM for ADPglucose (synthase II, absence of citrate) [Denyer 1992]; 0.51 mM for ADPglucose (synthase II, presence of citrate) [Denyer 1992]; 0.97 mM for ADPglucose (synthase I, presence of citrate) [Denyer 1992]; recombinant starch synthase II, amylopectin: 4.6 mg/ml [Denyer 1999b]
Specific activity in Pisum sativum: 15.87 µmol/min/mg [Denyer 1992]
Localisation in Pisum sativum: soluble [Denyer 1992, Matters 1982]; soluble (starch synthase II, soluble and granule-bound) [Edwards 1996]; starch grain (starch synthase II, soluble and granule-bound) [Edwards 1996]; starch grain [Damager 2003]
Source tissue in Pisum sativum: seedling [Denyer 1992]; cotyledon [Matters 1982]
Subunits in Pisum sativum: x * 60000, synthase I, x * 77000, synthase II, SDS-PAGE [Denyer 1992]
Molecular weight in Pisum sativum: 60000 Da (x * 60000, synthase I, x * 77000, synthase II, SDS-PAGE) [Denyer 1992]; 77000 Da (x * 60000, synthase I, x * 77000, synthase II, SDS-PAGE) [Denyer 1992]
Thermal stability in Pisum sativum: 15 °C (stable at) [Denyer 1992]; 25 °C (stable at) [Denyer 1992]; 35 °C (inactivation) [Denyer 1992]
Cloning in Pisum sativum: expression of starch synthase II in Escherichia coli and potato [Edwards 1996]; expression of granule-bound starch synthase I in Escherichia coli [Denyer 1999b]
Purification in Pisum sativum: 2 isoforms, DEAE-Sepharose, ammonium sulfate, Blue Sepharose, omega-aminobutyl agarose, Mono Q [Denyer 1992]
Names used in Pisum sativum: SSII [Damager 2003]; starch synthase II [Damager 2003]

Protein in Triticum aestivum: studied in [Takaoka 1997, Nakamura 1998]; Q941L8 [Leterrier 2008]; cultivar HD 2285; cultivar WH 542 [Sumesh 2008]; A9YWT9 (isoform SSIIc) [Yan 2009]; cultivar BY535 with a high starch content and culitvar JM20 with a low starch content [Dai 2010]
Natural substrates and products in Triticum aestivum: ADP-glucose + alpha-1,4-polyglucan -> ADP + alpha-1,4-polyglucan (involved in amylose synthesis in the pericarp) [Nakamura 1998]
Substrates and products in Triticum aestivum: ADP-glucose + alpha-1,4-polyglucan -> ADP + alpha-1,4-polyglucan [Takaoka 1997]; ADP-glucose + (1,4-alpha-D-glucosyl)n -> ADP + (1,4-alpha-D-glucosyl)n+1 [Sumesh 2008]
Activators (+) in Triticum aestivum: peak of activities at the 28th day post anthesis, higher activity in the cultivar with a high starch content [Dai 2010]
KM in Triticum aestivum: 0.45 mM for ADP-glucose (25°C) [Sumesh 2008]; 0.71 mM for ADP-glucose (45°C) [Sumesh 2008]; 1.89 mM for ADP-glucose (25°C) [Sumesh 2008]; 2 mM for ADP-glucose (45°C) [Sumesh 2008]
Function in Triticum aestivum: metabolism (starch synthesis) [Dai 2010]
Expression in Triticum aestivum: up-regulated (expression reaches maximum level at the middle developmental age of endosperm after pollination) [Yan 2009]
Localisation in Triticum aestivum: starch grain [Takaoka 1997]
Source tissue in Triticum aestivum: endosperm [Takaoka 1997, Yan 2009]; pericarp (granule-bound starch synthase II) [Nakamura 1998]; leaf [Yan 2009]; root [Yan 2009]
Post-translational modification in Triticum aestivum: proteolytic modification (sequence contains a putative transit peptide of 64 amino acids) [Yan 2009]
Subunits in Triticum aestivum: x * 82306, calculated [Yan 2009]
Molecular weight in Triticum aestivum: 82306 Da (x * 82306, calculated) [Yan 2009]
Cloning in Triticum aestivum: expression of C-terminal domain in Escherichia coli [Yan 2009]
Application in Triticum aestivum: agriculture (incubation of excised developing grains of ambient grown plants at 15°C, 25°C, 35°C and 45°C. Elevated temperature does not lead to a decrease in grain growth. High temperature tolerance is associated with higher catalytic efficiency of soluble starch synthase at elevated temperature and higher content of HSP 100) [Sumesh 2008]; agriculture (incubation of excised developing grains of ambient grown plants at 15°C, 25°C, 35°C and 45°C. Elevated temperature leads to a significant decrease in grain growth) [Sumesh 2008]; agriculture (in a cultivar with a high starch content, the starch accumulation rate and activities of sucrose synthase, ADP-glucose dihosphorylase, soluble starch synthase, granule-bound starch synthase, and starch branching enzyme are significantly higher than those in a cultivar with a low starch content. Plants of the cultivar with a high starch content maintain the higher starch accumulation rate and greater activities of related enzymes during mid and late grain filling stages) [Dai 2010]
Names used in Triticum aestivum: starch synthase IV [Leterrier 2008]; TaSSIVb [Leterrier 2008]; GBSS [Dai 2010]; SSS [Dai 2010]; starch synthase [Dai 2010]

Protein in Ostreococcus tauri: studied in [Barchiesi 2015, Barchiesi 2017, Barchiesi 2018]
Natural substrates and products in Ostreococcus tauri: ADP-alpha-D-glucose + [(1->4)-alpha-D-glucosyl]n -> ADP + [(1->4)-alpha-D-glucosyl]n+1 [Barchiesi 2015, Barchiesi 2018]
Substrates and products in Ostreococcus tauri: ADP-alpha-D-glucose + amylopectin -> ADP + ? [Barchiesi 2017]; ADP-alpha-D-glucose + rabbit muscle glycogen -> ADP + ? [Barchiesi 2017]; the enzyme is not active when UDP-alpha-D-glucose is used as the glucosyl donor substrate [Barchiesi 2017]; ADP-alpha-D-glucose + potato amylopectin -> ADP + ? (amylopectin is a high affinity substrate) [Barchiesi 2018]; ADP-alpha-D-glucose + potato amylose -> ADP + ? (low activity) [Barchiesi 2018]; ADP-alpha-D-glucose + potato starch -> ADP + ? (low activity) [Barchiesi 2018]; ADP-alpha-D-glucose + rabbit liver glycogen -> ADP + ? (glycogen is a high affinity substrate) [Barchiesi 2018]
Variants in Ostreococcus tauri: E352A (the mutation renders the enzyme about 146 and 14fold less active regards ADP-alpha-D-glucose and rabbit muscle glycogen, respectively) [Barchiesi 2017]; K275A (the mutation renders the enzyme about 327 and 74fold less active regards ADP-alpha-D-glucose and rabbit muscle glycogen, respectively) [Barchiesi 2017]; R270A (the mutation renders the enzyme about 301 and 52fold less active regards ADP-alpha-D-glucose and rabbit muscle glycogen, respectively) [Barchiesi 2017]; F138A (the mutant shows reduced activity compared to the wild type enzyme) [Barchiesi 2018]; W122A/Y124A (the mutant shows reduced activity compared to the wild type enzyme) [Barchiesi 2018]; W279A (the mutant shows reduced activity compared to the wild type enzyme) [Barchiesi 2018]; W304A (the mutant shows reduced activity compared to the wild type enzyme) [Barchiesi 2018]; Y147A (the mutant shows reduced activity compared to the wild type enzyme) [Barchiesi 2018]
Subunits in Ostreococcus tauri: x * 56800, SDS-PAGE [Barchiesi 2017]; x * 103200, calculated from amino acid sequence [Barchiesi 2018]
Cloning in Ostreococcus tauri: expressed in Escherichia coli BL21(DE3) pLysS cells [Barchiesi 2015, Barchiesi 2017]; isoform SSIII-B is expressed in Escherichia coli BL21(DE3) pLysS cells [Barchiesi 2018]
Purification in Ostreococcus tauri: HiTrap chelating column chromatography [Barchiesi 2015]; HiTrap column chromatography [Barchiesi 2017, Barchiesi 2018]
Names used in Ostreococcus tauri: SSIII-B (isoform) [Barchiesi 2015, Barchiesi 2018]; SSIII-C (isoform) [Barchiesi 2015, Barchiesi 2017]; SSIIIa (isoform) [Barchiesi 2015]; starch synthase [Barchiesi 2015]; glycogen/starch synthase [Barchiesi 2017]; starch synthase III [Barchiesi 2017]; starch synthase III-B [Barchiesi 2018]

References:
[Denyer 1992] Denyer, K.; Smith, A.M. The purification and characterization of the two forms of soluble starch synthase from developing pea embryos (1992), Planta, 186, 609-617.
[Baba 1990] Baba, T.; Noro, M.; Hiroto, M.; Arai, Y. Properties of primer-dependent starch synthesis catalysed by starch synthase from potato tubers (1990), Phytochemistry, 29, 719-723.
[Holmes 1979] Holmes, E.; Preiss, J. Characterization of Escherichia coli B glycogen synthase enzymatic reactions and products (1979), Arch. Biochem. Biophys., 196, 436-448.
[Preusser 1988] Preusser, E.; Chudy, M.; Grundel, M.; Khalil, F.A. Influence of calcium and other bivalent cations on the activity of granule-bound starch synthetase (1988), Acta Physiol. Plant., 10, 133-142.
[Matters 1982] Matters, G.L.; Boyer, C.D. Soluble starch synthases and starch branching enzymes from cotyledons of smooth- and wrinkled-seeded lines of Pisum sativum L (1982), Biochem. Genet., 20, 833-848.
[Preusser 1981] Preusser, E.; Khalil, F.A.; Goering, H. Regulation of activity of the granule-bound starch synthetase by monovalent cations (1981), Biochem. Physiol. Pflanz., 176, 744-752.
[Schiefer 1978] Schiefer, S.; Lee, E.Y.C.; Whelan, W.J. The requirement for a primer in the in vitro synthesis of polysaccharide by sweet-corn (1-4)-alpha-D-glucan synthase (1978), Carbohydr. Res., 61, 239-252.
[Fox 1976] Fox, J.; Kawaguchi, K.; Greenberg, E.; Preiss, J. Biosynthesis of bacterial glycogen. Purification and properties of the Escherichia coli B ADPglucose:1,4-alpha-D-glucan 4-alpha-glucosyltransferase (1976), Biochemistry, 15, 849-856.
[Hawker 1974a] Hawker, J.S.; Ozbun, J.L.; Ozaki, H.; Greenberg, E.; Preiss, J. Interaction of spinach leaf adenosine diphosphate glucose alpha-1,4-glucan alpha-4-glucosyl transferase and alpha-1,4-glucan, alpha-1,4-glucan-6-glycosyl transferase in synthesis of branched alpha-glucan (1974), Arch. Biochem. Biophys., 160, 530-551.
[Fox 1973] Fox, J.; Kennedy, L.D.; Hawker, J.S.; Ozbun, J.L.; Greenberg, E.; Lammel, C.; Preiss, J. De novo synthesis of bacterial glycogen and plant starch by ADPG: alpha-glucan 4-glucosyl transferase (1973), Ann. N. Y. Acad. Sci., 210, 90-103.
[Ozbun 1972] Ozbun, J.L.; Hawker, J.S.; Preiss, J. Soluble adenosine diphosphate glucose alpha-1,4-glucan alpha-4-glucosyltransferases from spinach leaves (1972), Biochem. J., 126, 953-963.
[Judewicz 1972] Judewicz, N.D.; Lavintman, N.; Cardini, C.E. Effect of isopropanol on the activity of particulate starch synthetase (1972), Phytochemistry, 11, 2213-2215.
[Frydman 1965] Frydman, R.B.; Cardini, C.E. Studies on adenosine diphosphate D-glucose:alpha-(1-4)-glucan alpha4-glucosyltransferase of sweet-corn endosperm (1965), Biochim. Biophys. Acta, 96, 294-303.
[Marshall 1996] Marshall, J.; Sidebottom, C.; Debet, M.; Martin, C.; Smith, A.M.; Edwards, A. Identification of the major starch synthase in the soluble fraction of potato tubers (1996), Plant Cell, 8, 1121-1135.
[Edwards 1996] Edwards, A.; Marshall, J.; Denyer, K.; Sidebottom, C.; Visser, R.G.; Martin, C.; Smith, A.M. Evidence that a 77-kilodalton protein from the starch of pea embryos is an isoform of starch synthase that is both soluble and granule bound (1996), Plant Physiol., 112, 89-97.
[Takaoka 1997] Takaoka, M.; Watanabe, S.; Sassa, H.; Yamamori, M.; Nakamura, T.; Sasakuma, T.; Hirano, H. Structural characterization of high molecular weight starch granule-bound proteins in wheat (Triticum aestivum L.) (1997), J. Agric. Food Chem., 45, 2929-2934.
[Imparl-Radosevich 1998] Imparl-Radosevich, J.M.; Li, P.; Zhang, L.; McKean, A.L.; Keeling, P.L.; Guan, H. Purification and characterization of maize starch synthase I and its truncated forms (1998), Arch. Biochem. Biophys., 353, 64-72.
[Nakamura 1998] Nakamura, T.; Vrinten, P.; Hayakawa, K.; Ikeda, J. Characterization of a granule-bound starch synthase isoform found in the pericarp of wheat (1998), Plant Physiol., 118, 451-459.
[Denyer 1999a] Denyer, K.; Waite, D.; Motawia, S.; Moller, B.L.; Smith, A.M. Granule-bound starch synthase I in isolated starch granules elongates malto-oligosaccharides processively (1999), Biochem. J., 340, 183-191.
[Edwards 1999] Edwards, A.; Borthakur, A.; Bornemann, S.; Venail, J.; Denyer, K.; Waite, D.; Fulton, D.; Smith, A.; Martin, C. Specificity of starch synthase isoforms from potato (1999), Eur. J. Biochem., 266, 724-736.
[Denyer 1999b] Denyer, K.; Waite, D.; Edwards, A.; Martin, C.; Smith, A.M. Interaction with amylopectin influences the ability of granule-bound starch synthase I to elongate malto-oligosaccharides (1999), Biochem. J., 342, 647-653.
[Van de Wal 2001] Van de Wal, M.H.; Jacobsen, E.; Visser, R.G. Multiple allelism as a control mechanism in metabolic pathways: GBSSI allelic composition affects the activity of granule-bound starch synthase I and starch composition in potato (2001), Mol. Gen. Genet., 265, 1011-1021.
[Damager 2001] Damager, I.; Denyer, K.; Motawia, M.S.; Moller, B.L.; Blennow, A. The action of starch synthase II on 6'''-a-maltotriosyl-maltohexaose comprising the branch point of amylopectin (2001), Eur. J. Biochem., 268, 4878-4884.
[Damager 2003] Damager, I.; Olsen, C.E.; Blennow, A.; Denyer, K.; Moller, B.L.; Motawia, M.S. Chemical synthesis of methyl 6'-alpha-maltosyl-alpha-maltotrioside and its use for investigation of the action of starch synthase II (2003), Carbohydr. Res., 338, 189-197.
[Leterrier 2008] Leterrier, M.S.; Holappa, L.D.; Broglie, K.E.; Beckles, D.M. Cloning, characterisation and comparative analysis of a starch synthase IV gene in wheat: functional and evolutionary implications (2008), BMC Plant Biol., 8, 98.
[Sheng 2009a] Sheng, F.; Yep, A.; Feng, L.; Preiss, J.; Geiger, J.H. Oligosaccharide binding in Escherichia coli glycogen synthase (2009), Biochemistry, 48, 10089-10097.
[Sumesh 2008] Sumesh, K.; Sharma-Natu, P.; Ghildiyal, M. Starch synthase activity and heat shock protein in relation to thermal tolerance of developing wheat grains (2008), Biol. Plant., 52, 749-753.
[Sheng 2009b] Sheng, F.; Jia, X.; Yep, A.; Preiss, J.; Geiger, J.H. The crystal structures of the open and catalytically competent closed conformation of Escherichia coli glycogen synthase (2009), J. Biol. Chem., 284, 17796-17807.
[Yan 2009] Yan, H.; Jiang, H.; Pan, X.; Li, M.; Chen, Y.; Wu, G. The gene encoding starch synthase IIc exists in maize and wheat (2009), Plant Sci., 176, 51-57.
[Dai 2010] Dai, Z. Activities of enzymes involved in starch synthesis in wheat grains differing in starch content (2010), Russ. J. Plant Physiol., 57, 74-78.
[Mukerjea 2010] Mukerjea, R.; Falconer, D.J.; Yoon, S.H.; Robyt, J.F. Large-scale isolation, fractionation, and purification of soluble starch-synthesizing enzymes: starch synthase and branching enzyme from potato tubers (2010), Carbohydr. Res., 345, 1555-1563.
[Mukerjea 2012] Mukerjea, R.; Robyt, J.F. De novo biosynthesis of starch chains without a primer and the mechanism for its biosynthesis by potato starch-synthase (2012), Carbohydr. Res., 352, 137-142.
[Barchiesi 2015] Barchiesi, J.; Hedin, N.; Gomez-Casati, D.F.; Ballicora, M.A.; Busi, M.V. Functional demonstrations of starch binding domains present in Ostreococcus tauri starch synthases isoforms (2015), BMC Res. Notes, 8, 613.
[Yoo 2015] Yoo, S.H.; Lee, B.H.; Li, L.; Perris, S.D.; Spalding, M.H.; Han, S.Y.; Jane, J.L. Biocatalytic role of potato starch synthase III for alpha-glucan biosynthesis in Synechocystis sp. PCC6803 mutants (2015), Int. J. Biol. Macromol., 81, 710-717.
[Barchiesi 2017] Barchiesi, J.; Hedin, N.; Iglesias, A.A.; Gomez-Casati, D.F.; Ballicora, M.A.; Busi, M.V. Identification of a novel starch synthase III from the picoalgae Ostreococcus tauri (2017), Biochimie, 133, 37-44 .
[Barchiesi 2018] Barchiesi, J.; Velazquez, M.B.; Palopoli, N.; Iglesias, A.A.; Gomez-Casati, D.F.; Ballicora, M.A.; Busi, M.V. Starch synthesis in Ostreococcus tauri The starch-binding domains of starch synthase III-B are essential for catalytic activity (2018), Front. Plant Sci., 9, 1541 .